Candidate Homo sapiens genes, from OCR of the figure and alias matching: NFKBIA, CCND1, MT2A

Caption: The potential pathway of MT2A involved in NF-κB signaling. MT2A mediated IκB-α up-regulation to suppress the NF-κB pathway activation. Ectopic expression of MT2A could induce upregulation of IκB-α in mRNA and protein levels, as well as down-regulation of p-IκB-α and cyclin D1expression. Moreover, MT2A could be one of the transcriptional factors to induce the activity of IκB-α promoter, which indicates that MT2A is the negative regulator in NF-κB signaling pathway.
Paper: Metallothionein 2A inhibits NF-κB pathway activation and predicts clinical outcome segregated with TNM stage in gastric cancer patients following radical resection. Yuanming Pan, et al. J Transl Med. 2013;11:173-173. PMC3726370, Figure 7
Pathway figure: The potential pathway of MT2A involved in NFKB signaling
